Organism: Homo sapiens

Ligands in cell-cell communication lists:
1. (-)-alpha-Narcotine: listed by MetaLinksDB; metabolite binding; score 912
2. (±)-alpha-Narcotine: listed by MetaLinksDB; metabolite binding; score 908
3. 2-Ethylpyrazine: listed by MetaLinksDB; metabolite binding; score 900
4. Amygdalin: listed by MetaLinksDB; metabolite binding; score 900
5. Arbutin: listed by MetaLinksDB; metabolite binding; score 900
6. Coumarin: listed by MetaLinksDB; metabolite binding; score 900
7. Isohumulone A: listed by MetaLinksDB; metabolite binding; score 900
8. Quassin: listed by MetaLinksDB; metabolite binding; score 900

Receptor: TAS2R42
Protein name: Taste receptor type 2 member 42